Predicted human protein complexes, hu.MAP 2.0, confidence level 5 of 5 (1 is the highest)

Complex 00371: DOCK11, DOCK10, DOCK9, DENR, PAAT
Complex 00373: SPATA2, MTFR1, FGL2
Complex 00374: FIP1L1, SCAF8, CPSF3, CPSF1, WDR33, CPSF4, CPSF2, SETD2, KLK6
Complex 00375: ZBTB34, KDM3B, NFIC, TH
Complex 00376: IL31RA, CRYBG1, HEPHL1, FBXL4, PLCD1, ODAD3, ATG9B, NTHL1, DSG4
Complex 00377: CHRAC1, POLE3, CAPN6, BAZ1A, POLE4, POLE2, POLE
Complex 00378: NCKAP1L, TRIP10, CYFIP1, CYFIP2, NCKAP1, WASF1, RAPH1, WASF3, WASF2, AMZ1, ABI1, ABI2, BRK1, NHS
Complex 00379: H2AC20, BOP1, RRS1
Complex 00381: SHKBP1, KCTD15, KCTD1, KCTD3, NSMF
Complex 00382: TOR1AIP2, SELENOF, PGRMC1, VANGL1, TCTN3, ERO1A, ERP29, DHCR7, SSR1, TFRC, EMD, EBP
Complex 00384: TBC1D22B, CHI3L2, NLRP10, PRSS8, CD207, LCN2, SCEL, ARSF, KLK7
Complex 00387: TRIP11, BMERB1, CENPE, BFSP1, BFSP2
Complex 00392: XPNPEP3, DIABLO, DUSP22, BIRC7, LRRN2, OSTM1, GNA14, XIAP
Complex 00394: MAPK4, PRG2
Complex 00400: NCR3LG1, SEC14L1, C2CD2
Complex 00403: H3-3A;H3-3B, MSH6, MEA1
Complex 00408: NDUFA13, NDUFAF4, NDUFA3, NDUFA5, ERCC8
Complex 00412: FBXO2, OPCML, NTM
Complex 00413: TUSC2, HSPH1, NAE1, UBA3
Complex 00414: RGPD5;RGPD6, RANGAP1
Complex 00418: TNFRSF10B, TNFRSF10A, FAM118B, RNF149, DECR1, CASP8, DDR1, FADD, IL37, UGCG, LSS, FAS
Complex 00427: NCBP1, NCBP2, LENG1, PHAX
Complex 00428: LARP1, ZFR2
Complex 00429: TBC1D24, TNFAIP3, PCDHB5, OTUD5
Complex 00431: CDC42BPB, CDC42BPA, LURAP1L, SHTN1
Complex 00433: MYO1C, OSTF1, MYO1E
Complex 00434: PI4KA, PLBD1, PI4KAP1
Complex 00435: CISD2, VDAC1, VDAC3, CISD1, DPM1
Complex 00438: SPSB2, EPHB2, TTC1
Complex 00440: SFSWAP, RBM10, RBM17, RBM5, ZRSR2P1
Complex 00441: WDR18, ISCA1, TEX10, PELP1, SENP3, NUDT6, LAS1L, NOL9
Complex 00444: CCDC136, ZNF197, SSC5D, GCC2
Complex 00445: DAZAP1, RBM12, COTL1, MDH2
Complex 00451: SUMF1, IDS
Complex 00452: ASPDH, TPPP3, RNPEP, UAP1, TPPP
Complex 00454: PLEKHH1, APBB1IP, ANXA13
Complex 00466: IL31RA, NTHL1
Complex 00471: ANKHD1, FGF3
Complex 00475: SERPINB6, SERPINB9, CLEC4A, ITSN1, YOD1
Complex 00480: SDR39U1, CAB39L, STRADB, TP53I3, STRADA, NADK2, BPNT1, CAB39, STK11, FDXR, MVD